Text mining of the figure suggests these Homo sapiens genes: ELF3, ELF4, PRR7, PRR9

Caption: Proposed model integrating genetic and epigenetic controls of heat responses. Genes and proteins are represented in boxes and circles, respectively. The genes and proteins in color are involved in the epigenetic regulation of heat responses. The four putative heat sensors, H2A.Z, the calcium channel in the plasma membrane (CNGCs), two unfolded protein sensors in ER (ER-UPR) and the cytosol (Cyt-UPR), are indicated. The speculative regulatory paths are indicated with broken arrows. (A) Warm temperature mediates the morphological acclimation and acceleration of flowering. Under warm temperatures, the expression of PIF4 could be induced by the eviction of H2A.Z at its promoter. PIF4 binds to the promoters of target genes and plays a central role in the morphological acclimation and acceleration of flowering. Warm temperature also induces the transition from SVP-FLM-β to the competing SVP-FLM-δ complex, the latter is then released from the promoter of FT. The inhibition of ta-siRNAs (green box) through the down-regulation of SGS3 protein (red circle) by warm temperature may be also involved in the morphological acclimation. (B) The genetic mechanisms of temperature entrainment and temperature compensation are proposed. ELF3, PRR7 and PRR9 are involved in temperature entrainment, while CCA1, LHY, PRR7, PRR9, GI, CK2, RVE8, FBH1 and HsfB2b are proved to play roles in temperature compensation. Note that histone modifications of LHY, CCA1, TOC1, PRR7 and PRR9, such as H3K56ac, H3K9/14ac, H3K4me3 and H3K4me2, may (question mark) be regulated by high temperatures. (C) High temperature inhibits R genes-mediated ETI and enhances RNA-silencing mediated resistance. Reduced H2A.Z-containing nucleosome occupancy or other unknown mechanism are likely involved in the modulation of clock (B) and immunity (C). (D) Heat sensors and main signal transduction pathways in heat stress responses (HSR) are shown. Heat stress activates CNGCs, ER-UPR, and Cyt-UPR, and triggers signaling through multiple kinases as well as transcriptional regulators of the HSR, such as HSFs, MBF1c, and Rboh. RPS1 in the chloroplast also responds to heat stress, and generates a retrograde signal to activate HsfA2-dependent heat-responsive genes in the nucleus. Some csRNAs are highly sensitive to heat stress and may regulate RPS1-mediated heat stress responses. Heat stress also affects the production of some ra-siRNAs, miRNAs, ta-siRNAs, nat-siRNAs, and lncRNAs. These non-coding RNAs may regulate HSFs, HSPs, and other target genes that function in heat acclimation. The NRPD2 (olive box) and HDA6 (purple box)-dependent RdDM pathway and the CMT2 (gray box)-dependent CHH methylation may be required for thermotolerance. AtASF1A/B proteins (blue circle) are recruited onto chromatin and facilitate H3K56ac, which promotes the activation of some HSFs and HSPs. The chromatin-remodeling gene CHR12 (light purple box) plays a vital role in mediating the temporary growth arrest of Arabidopsis under heat stress. Repetitive heat stress has also been reported to modulate PTI in a HAC1 (yellow box)-dependent manner. Many unknown steps (?) remain to be recognized in this model.
Paper: Genetic and epigenetic control of plant heat responses. Junzhong Liu, et al. Front Plant Sci. 2015;6:267. PMC4408840, F1
Pathway figure: Genetic and epigenetic controls of heat responses
